# Hjv
Organism: Mus musculus
Protein name: Hemojuvelin

Ligands in cell-cell communication lists:
Bmp2 (Bone morphogenetic protein 2): listed by Cain 2020, CellTalkDB, ConnectomeDB2025, OmniPath ligrecextra, Skelly 2018; inferred from the human pair; PMID 18997172, 18287331, 23029472, 18335997, 25938661
Bmp4 (Bone morphogenetic protein 4): listed by Cain 2020, CellTalkDB, ConnectomeDB2025, OmniPath ligrecextra, Skelly 2018; inferred from the human pair; PMID 18997172, 18326817, 23029472
Bmp5 (Bone morphogenetic protein 5): listed by Cain 2020, ConnectomeDB2025, OmniPath ligrecextra, Skelly 2018; inferred from the human pair; PMID 23029472
Fst (Follistatin): listed by Cain 2020, OmniPath ligrecextra, Skelly 2018; PMID 32196115
Rgma (Repulsive guidance molecule A): listed by Cain 2020, OmniPath ligrecextra, Skelly 2018; PMID 32196115
Rgmb (Repulsive guidance molecule B): listed by Cain 2020, OmniPath ligrecextra, Skelly 2018; PMID 32196115
Bmp6 (Bone morphogenetic protein 6): listed by CellTalkDB, ConnectomeDB2025; inferred from the human pair; PMID 29021231, 23029472
Bmp7 (Bone morphogenetic protein 7): listed by ConnectomeDB2025; inferred from the human pair; PMID 23029472
Tmprss6 (Transmembrane protease serine 6): listed by ConnectomeDB2025; inferred from the human pair; PMID 18976966